OptFlux repository model iCce806: Glyoxylate Metabolism
Organism: an organism that the file does not name
8 reactions and 10 genes.

1. Glycolaldehyde_dehydrogenase (r_GCALDD), EC 1.2.1.21
   Glycolaldehyde + H2O + NAD+ -> Glycolate + 2 H+ + Nicotinamide adenine dinucleotide reduced  (cytosol)
   Genes: cce_3229

2. glycolate_dehydrogenase (r_GLYCTDH), EC 1.1.3.15
   Glycolate + NAD+ -> Glyoxylate + H+ + Nicotinamide adenine dinucleotide reduced  (cytosol)
   Genes: cce_3707 and cce_3708 and cce_0061

3. alanine glyoxylate transaminase (r_AGT), EC 2.6.1.44
   L Alanine + Glyoxylate <-> Glycine + Pyruvate  (cytosol)
   Genes: cce_2871

4. 4 hydroxy 2 oxoglutarate aldolase (r_HDROXGLUADL), EC 4.1.3.16
   Glyoxylate + Pyruvate <-> D 4 Hydroxy 2 oxoglutarate  (cytosol)
   Genes: cce_0591

5. glycerate_dehydrogenase (r_GLYD), EC 1.1.1.29
   H+ + Hydroxypyruvate + Nicotinamide adenine dinucleotide reduced <-> R Glycerate + NAD+  (cytosol)
   Genes: cce_2560

6. 2 hydroxy 3 oxopropionate reductase NAD (r_HOXPRX), EC 1.1.1.60
   R Glycerate + NAD+ <-> 2 Hydroxy 3 oxopropanoate + H+ + Nicotinamide adenine dinucleotide reduced  (cytosol)
   Genes: (cce_2482) or (cce_0405)

7. 2 hydroxy 3 oxopropionate reductase NADP (r_HOXPR_NADP), EC 1.1.1.60
   2 Hydroxy 3 oxopropanoate + H+ + Nicotinamide adenine dinucleotide phosphate reduced -> R Glycerate + NADP+  (cytosol)
   Genes: (cce_2482) or (cce_0405)

8. phosphoglycolate_phosphatase (r_PGLYCP), EC 3.1.3.18
   2 Phosphoglycolate + H2O -> Glycolate + Phosphate  (cytosol)
   Genes: cce_0753